5-phospho-alpha-D-ribose 1-diphosphate biosynthesis in Mycobacterium tuberculosis (strain CDC 1551 / Oshkosh)

Class: Metabolic intermediate biosynthesis

Sub-pathway: 5-phospho-alpha-D-ribose 1-diphosphate from D-ribose 5-phosphate (route I)
Step 1 of 1: Ribose-phosphate pyrophosphokinase, gene prs (MT1045), UniProt P9WKE2, EC 2.7.6.1
  D-ribose 5-phosphate + ATP = 5-phospho-alpha-D-ribose 1-diphosphate + AMP + H(+) [RHEA:15609]
  Cofactors: Mg(2+)
  Location: Cytoplasm
  Evidence for the pathway: by sequence model
